MNXR190507: Acetyl CoA acyltransferase hexadecanoyl CoA peroxisomal

Reaction: acetyl-CoA + hexadecanoyl-CoA = 3-oxooctadecanoyl-CoA + CoA
Mass and charge balanced.
Compounds:
- acetyl-CoA (MNXM1104266; chebi:57288), C23H34N7O17P3S, charge -4, SMILES CC(=O)SCCNC(=O)CCNC(=O)[C@H](O)C(C)(C)COP(=O)([O-])OP(=O)([O-])OC[C@H]1O[C@@H](N2C=NC3=C2N=CN=C3N)[C@H](O)[C@@H]1OP(=O)([O-])[O-]
- hexadecanoyl-CoA (MNXM1106160; chebi:57379), C37H62N7O17P3S, charge -4, SMILES CCCCCCCCCCCCCCCC(=O)SCCNC(=O)CCNC(=O)[C@H](O)C(C)(C)COP(=O)([O-])OP(=O)([O-])OC[C@H]1O[C@@H](N2C=NC3=C2N=CN=C3N)[C@H](O)[C@@H]1OP(=O)([O-])[O-]
- 3-oxooctadecanoyl-CoA (MNXM1104572; chebi:71407), C39H64N7O18P3S, charge -4, SMILES CCCCCCCCCCCCCCCC(=O)CC(=O)SCCNC(=O)CCNC(=O)[C@H](O)C(C)(C)COP(=O)([O-])OP(=O)([O-])OC[C@H]1O[C@@H](N2C=NC3=C2N=CN=C3N)[C@H](O)[C@@H]1OP(=O)([O-])[O-]
- CoA (MNXM727276; chebi:57287), C21H32N7O16P3S, charge -4, SMILES CC(C)(COP(=O)([O-])OP(=O)([O-])OC[C@H]1O[C@@H](N2C=NC3=C2N=CN=C3N)[C@H](O)[C@@H]1OP(=O)([O-])[O-])[C@@H](O)C(=O)NCCC(=O)NCCS
EC numbers: 2.3.1.16 (acetyl-CoA C-acyltransferase)

The same reaction in each source database:
- BiGG ACACT8p (Acetyl CoA acyltransferase hexadecanoyl CoA peroxisomal): Acetyl-CoA + Palmitoyl-CoA (n-C16:0CoA) = 3-Oxooctadecanoyl-CoA + Coenzyme A
- BiGG ACACT8r (Acetyl-CoA acyltransferase (hexadecanoyl-CoA), (r)): Acetyl-CoA + Palmitoyl-CoA (n-C16:0CoA) = 3-Oxooctadecanoyl-CoA + Coenzyme A
- BiGG KAT180_m (Beta-ketoacyl CoA thiolase (18:0)): Acetyl-CoA + Palmitoyl-CoA (n-C16:0CoA) = Coenzyme A + 3-Oxooctadecanoyl-CoA
- Rhea 35279: hexadecanoyl-CoA + acetyl-CoA = 3-oxooctadecanoyl-CoA + CoA
- ModelSEED rxn08767 (3-ketoacyl-CoA thiolase; 3oxoacyl-coa thiolase (c18:0); KAT8; acetyl-CoA acyltransferase (hexadecanoyl-CoA)): CoA + 3-Oxostearoyl-CoA = Acetyl-CoA + Palmitoyl-CoA
- ModelSEED rxn19981 (acetyl-CoA acyltransferase (hexadecanoyl-CoA), peroxisomal; 3-ketoacyl-CoA thiolase; 3oxoacyl-coa thiolase (c18:0); ACACT8p; acetyl-CoA acyltransferase (hexadecanoyl-CoA)): CoA + 3-Oxostearoyl-CoA = Acetyl-CoA + Palmitoyl-CoA
